Olfr460 (MGI:MGI:3030294)
GO-CAM causal activity model. Organism: Mus musculus.

Annotated activities:
- Or9a4 acts causally upstream of or within sensory perception of smell [PMID 14611657]
- Or9a4 acts causally upstream of or within G protein-coupled receptor signaling pathway [PMID 14611657]
- Or9a4 has olfactory receptor activity [PMID 14611657]
Other statements:
- Or9a4 (located in membrane) [PMID 14611657]